Senescence-Associated Secretory Phenotype (SASP)

Organism: Homo sapiens
Source: Reactome R-HSA-2559582

Parent pathway: Cellular Senescence

The culture medium of senescent cells in enriched in secreted proteins when compared with the culture medium of quiescent i.e. presenescent cells and these secreted proteins constitute the so-called senescence-associated secretory phenotype (SASP), also known as the senescence messaging secretome (SMS). SASP components include inflammatory and immune-modulatory cytokines (e.g. IL6 and IL8), growth factors (e.g. IGFBPs), shed cell surface molecules (e.g. TNF receptors) and survival factors. While the SASP exhibits a wide ranging profile, it is not significantly affected by the type of senescence trigger (oncogenic signalling, oxidative stress or DNA damage) or the cell type (epithelial vs. mesenchymal) (Coppe et al. 2008). However, as both oxidative stress and oncogenic signaling induce DNA damage, the persistent DNA damage may be a deciding SASP initiator (Rodier et al. 2009). SASP components function in an autocrine manner, reinforcing the senescent phenotype (Kuilman et al. 2008, Acosta et al. 2008), and in the paracrine manner, where they may promote epithelial-to-mesenchymal transition (EMT) and malignancy in the nearby premalignant or malignant cells (Coppe et al. 2008). Interleukin-1-alpha (IL1A), a minor SASP component whose transcription is stimulated by the AP-1 (FOS:JUN) complex (Bailly et al. 1996), can cause paracrine senescence through IL1 and inflammasome signaling (Acosta et al. 2013).
Here, transcriptional regulatory processes that mediate the SASP are annotated. DNA damage triggers ATM-mediated activation of TP53, resulting in the increased level of CDKN1A (p21). CDKN1A-mediated inhibition of CDK2 prevents phosphorylation and inactivation of the Cdh1:APC/C complex, allowing it to ubiquitinate and target for degradation EHMT1 and EHMT2 histone methyltransferases. As EHMT1 and EHMT2 methylate and silence the promoters of IL6 and IL8 genes, degradation of these methyltransferases relieves the inhibition of IL6 and IL8 transcription (Takahashi et al. 2012). In addition, oncogenic RAS signaling activates the CEBPB (C/EBP-beta) transcription factor (Nakajima et al. 1993, Lee et al. 2010), which binds promoters of IL6 and IL8 genes and stimulates their transcription (Kuilman et al. 2008, Lee et al. 2010). CEBPB also stimulates the transcription of CDKN2B (p15-INK4B), reinforcing the cell cycle arrest (Kuilman et al. 2008). CEBPB transcription factor has three isoforms, due to three alternative translation start sites. The CEBPB-1 isoform (C/EBP-beta-1) seems to be exclusively involved in growth arrest and senescence, while the CEBPB-2 (C/EBP-beta-2) isoform may promote cellular proliferation (Atwood and Sealy 2010 and 2011). IL6 signaling stimulates the transcription of CEBPB (Niehof et al. 2001), creating a positive feedback loop (Kuilman et al. 2009, Lee et al. 2010). NF-kappa-B transcription factor is also activated in senescence (Chien et al. 2011) through IL1 signaling (Jimi et al. 1996, Hartupee et al. 2008, Orjalo et al. 2009). NF-kappa-B binds IL6 and IL8 promoters and cooperates with CEBPB transcription factor in the induction of IL6 and IL8 transcription (Matsusaka et al. 1993, Acosta et al. 2008). Besides IL6 and IL8, their receptors are also upregulated in senescence (Kuilman et al. 2008, Acosta et al. 2008) and IL6 and IL8 may be master regulators of the SASP.
IGFBP7 is also an SASP component that is upregulated in response to oncogenic RAS-RAF-MAPK signaling and oxidative stress, as its transcription is directly stimulated by the AP-1 (JUN:FOS) transcription factor. IGFBP7 negatively regulates RAS-RAF (BRAF)-MAPK signaling and is important for the establishment of senescence in melanocytes (Wajapeyee et al. 2008).
Please refer to Young and Narita 2009 for a recent review.
References, PMID: 21979375, 19805069, 23770676, 22178396, 20818427, 19597488, 18555778, 18267069, 18555777, 8617720, 8234276, 19053174, 21686281, 8384717, 19218920, 8688489, 11114305, 18411265, 20351173

Steps, following the curated links (steps without a link are placed after those that make their inputs):

Step 1: Activated STAT3 positively regulates CEBPB transcription
STAT3, activated by IL6 signaling cascade, is necessary for CEBPB transcription, but direct binding of STAT3 to the CEBPB promoter has not been demonstrated (Niehof et al. 2001). As CEBPB activates IL6 transcription in response to oncogenic RAS signaling, and IL6 activates CEBPB transcription (Niehof et al. 2001, Kuilman et al. 2008, Lee et al. 2010), a positive feedback loop exists between CEBPB and IL6.
CEBPB gene -> CEBPB
Compartment: nucleoplasm
Positive regulators: 2x(p-Y705-STAT3)
Where:
  2x(p-Y705-STAT3) = complex of 2 p-Y705-STAT3(1-770)
  p-Y705-STAT3(1-770): with O4'-phospho-L-tyrosine at 705
References, PMID: 18555778, 11114305, 20351173
Leads to: step 2

Step 2: MAPK3 (ERK1) and MAPK1 (ERK2) phosphorylate CEBPB
Phosphorylation of CEBPB (C/EBP-beta) transcription factor on threonine residue T235 happens downstream of activated RAS, is mediated by MAPKs - likely MAPK3 (ERK1) and MAPK1 (ERK2), and positively affects CEBPB-mediated transcription of IL6 (Nakajima et al. 1993).
CEBPB + ATP -> ADP + p-T235-CEBPB
Compartment: nucleoplasm
Catalysed by: p-T,Y MAPK dimers, protein serine/threonine kinase activity (EC 2.7.11.-)
Where:
  p-T235-CEBPB: with O-phospho-L-threonine at 235
  p-T,Y MAPK dimers = any of phospho-ERK-1 dimer, p-Y185,Y187 MAPK1 dimer
  phospho-ERK-1 dimer = complex of 2 p-T202,Y204-MAPK3
  p-T202,Y204-MAPK3: with O-phospho-L-threonine at 202, O4'-phospho-L-tyrosine at 204
  p-Y185,Y187 MAPK1 dimer = complex of 2 p-T185,Y187-MAPK1
  p-T185,Y187-MAPK1: with O-phospho-L-threonine at 185, O4'-phospho-L-tyrosine at 187
References, PMID: 8384717
Follows, from another pathway: Phosphorylated MAPKs translocate into the nucleus (in RAF/MAP kinase cascade)
Leads to: step 4

Step 3: ERK1/2/5 activate RSK1/2/3
The p90 ribosomal S6 kinases (RSK1-4) comprise a family of serine/threonine kinases that lie at the terminus of the ERK pathway. RSK family members are unusual among serine/threonine kinases in that they contain two distinct kinase domains, both of which are catalytically functional . The C-terminal kinase domain is believed to be involved in autophosphorylation, a critical step in RSK activation, whereas the N-terminal kinase domain, which is homologous to members of the AGC superfamily of kinases, is responsible for the phosphorylation of all known exogenous substrates of RSK.
RSKs can be activated by the ERKs (ERK1, 2, 5) in the cytoplasm as well as in the nucleus, they both have cytoplasmic and nuclear substrates, and they are able to move from nucleus to cytoplasm. Efficient RSK activation by ERKs requires its interaction through a docking site located near the RSK C terminus. The mechanism of RSK activation has been studied mainly with regard to ERK1 and ERK2. RSK activation leads to the phosphorylation of four essential residues Ser239, Ser381, Ser398, and Thr590, and two additional sites, Thr377 and Ser749 (the amino acid numbering refers to RSK1). ERK is thought to play at least two roles in RSK1 activation. First, activated ERK phosphorylates RSK1 on Thr590, and possibly on Thr377 and Ser381, and second, ERK brings RSK1 into close proximity to membrane-associated kinases that may phosphorylate RSK1 on Ser381 and Ser398.
Moreover, RSKs and ERK1/2 form a complex that transiently dissociates upon growth factor signalling. Complex dissociation requires phosphorylation of RSK1 serine 749, a growth factor regulated phosphorylation site located near the ERK docking site. Serine 749 is phosphorylated by the N-terminal kinase domain of RSK1 itself. ERK1/2 docking to RSK2 and RSK3 is also regulated in a similar way. The length of RSK activation following growth factor stimulation depends on the duration of the RSK/ERK complex, which, in turn, differs among the different RSK isoforms. RSK1 and RSK2 readily dissociate from ERK1/2 following growth factor stimulation stimulation, but RSK3 remains associated with active ERK1/2 longer, and also remains active longer than RSK1 and RSK2.
Ribosomal protein S6 kinase + 6 ATP -> 6 ADP + Phospho-Ribosomal protein S6 kinase
Compartment: nucleoplasm
Catalysed by: p-ERK1/2/5 dimers, protein serine/threonine kinase activity (EC 2.7.11.-)
Where:
  Ribosomal protein S6 kinase = any of RPS6KA1, RPS6KA2, RPS6KA3
  Phospho-Ribosomal protein S6 kinase = any of p-4S,T359,T573-RPS6KA1, p-4S,T356,T570-RPS6KA2, p-4S,T231,T365-RPS6KA3
  p-4S,T359,T573-RPS6KA1: with O-phospho-L-serine at 221, O-phospho-L-serine at 363, O-phospho-L-serine at 380, O-phospho-L-serine at 732, O-phospho-L-threonine at 359, O-phospho-L-threonine at 573
  p-4S,T356,T570-RPS6KA2: with O-phospho-L-serine at 218, O-phospho-L-serine at 360, O-phospho-L-serine at 377, O-phospho-L-serine at 730, O-phospho-L-threonine at 356, O-phospho-L-threonine at 570
  p-4S,T231,T365-RPS6KA3: with O-phospho-L-serine at 227, O-phospho-L-serine at 369, O-phospho-L-serine at 386, O-phospho-L-serine at 715, O-phospho-L-threonine at 231, O-phospho-L-threonine at 365
  p-ERK1/2/5 dimers = any of p-Y185,Y187 MAPK1 dimer, phospho-ERK-1 dimer, p-T1218, Y220 MAPK7 dimer
  p-T1218, Y220 MAPK7 dimer = complex of 2 p-T218,Y221-MAPK7
  p-T218,Y221-MAPK7: with O-phospho-L-threonine at 219, O4'-phospho-L-tyrosine at 221
References, PMID: 16626623, 12832467
Follows, from another pathway: p-T,Y MAPK dimers translocate to nucleus (in Frs2-mediated activation); ERK5 translocates to the nucleus (in Signalling to ERK5); Phosphorylated MAPKs translocate into the nucleus (in RAF/MAP kinase cascade)
Leads to: step 4
Leads on, in another pathway, to: RSK1/2/3 phosphorylates CREB at Serine 119 (in CREB phosphorylation)

Step 4: RPS6KA1/2/3 phosphorylates CEBPB on S321
Phosphorylation of CEBPB (C/EBP-beta) serine residue S321 by ERK1/2-activated RSK1, RSK2 or RSK3, downstream of activated RAS, is necessary for the relief of CEBPB autoinhibiton (Lee et al. 2010). Phosphorylation on other sites may also be involved in CEBPB activation.
p-T235-CEBPB + ATP -> ADP + p-T235, S321-CEBPB
Compartment: nucleoplasm
Catalysed by: Phospho-Ribosomal protein S6 kinase, protein serine/threonine kinase activity (EC 2.7.11.-)
Where:
  p-T235, S321-CEBPB: with O-phospho-L-threonine at 235, O-phospho-L-serine at 321
References, PMID: 20351173
Leads to: step 5

Step 5: CEBPB homodimerization
RSK1/2/3-mediated phosphorylation of CEBPB promotes the formation of CEBPB homodimers which are active as transcription factors (Lee, Miller et al. 2010; Lee, Shuman et al. 2010).
2 p-T235, S321-CEBPB -> p-T235,S321-CEBPB homodimer
Compartment: nucleoplasm
Where:
  p-T235,S321-CEBPB homodimer = complex of 2 p-T235, S321-CEBPB
References, PMID: 20452968, 20351173
Leads to: step 9, step 6, step 11

Step 6: Activated CEBPB binds CDKN2B promoter
The CEBPB transcription factor, activated by oncogenic RAS signaling, binds the CDKN2B promoter (Kuilman et al. 2008).
p-T235,S321-CEBPB homodimer + CDKN2B gene -> p-T235,S321-CEBPB:CDKN2B Gene
Compartment: nucleoplasm
Where:
  p-T235,S321-CEBPB:CDKN2B Gene = complex of p-T235,S321-CEBPB homodimer, CDKN2B gene
References, PMID: 18555778
Leads to: step 7

Step 7: Activated CEBPB stimulates transcription of CDKN2B
Once bound to the CDKN2B promoter, CEBPB stimulates CKDN2B transcription, contributing to cell cycle arrest in oncogene induced senescence (Kuilman et al. 2008). In addition, since CEBPB expression is stimulated by IL6 signaling, with IL6 itself being a transcriptional target of CEBPB (Neihof et al. 2001, Kuilman et al. 2008, Lee et al. 2010), IL6-CEBPB-CDKN2B axis provides an autocrine SASP-mediated growth arrest mechanism.
CDKN2B gene [nucleoplasm] -> CDKN2B [cytosol]
Positive regulators: p-T235,S321-CEBPB:CDKN2B Gene [nucleoplasm] (active unit: p-T235,S321-CEBPB homodimer)
References, PMID: 18555778
Leads to: step 8

Step 8: Association of INK4 family proteins with CDK4/6
Prior to mitogen activation, the inhibitory proteins of the INK4 family (p15, p16, p18, and p19) associate with the catalytic domains of free CDK4 and CDK6, preventing their association with D type cyclins (CCND1, CCND2 and CCND3), and thus their activation and their inhibitory phosphorylation of the RB family (Serrano et al. 1993, Hannon and Beach 1994, Guan et al. 1994, Guan et al. 1996, Parry et al. 1995). Inactivation and defects of RB1 strongly upregulate p16INK4A (Parry et al. 1995).
CDK4,CDK6 + INK4 -> CDK4,CDK6:INK4
Compartment: cytosol
Where:
  CDK4,CDK6 = any of Cdk4, Cdk6
  INK4 = any of CDKN2B, MTS1 (CDKN2A), CDKN2C, CDKN2D
  CDK4,CDK6:INK4 = complex of CDK4,CDK6, INK4
References, PMID: 8259215, 8001816, 8741839, 8078588, 7859739
Follows, from another pathway: Translation of p16INK4A mRNA is inhibited by miR-24 (in Oncogene Induced Senescence); SMAD2/3:SMAD4:SP1 complex stimulates transcription of CDKN2B (in SMAD2/SMAD3:SMAD4 heterotrimer regulates transcription)

Step 9: Activated CEBPB and NFKB complex bind IL6 promoter
RSK6A1/2/3-mediated phosphorylation of CEBPB downstream of activated RAS stimulates CEBPB homodimerization and DNA binding (Lee, Shuman et al. 2010) and, specifically, RAS-induced CEBPB activation stimulates CEBPB binding to the IL6 promoter (Kuilman et al. 2008; Lee, Shuman et al. 2010). RAS-activated CEBPB is able to recruit additional transcription activators, such as EP300, to the IL6 promoter (Lee, Miller et al. 2010). NFκB transcription complex, activated by interleukin-1-alpha (IL1A) signaling (Jimi et al. 1996, Hartupee et al. 2008, Orjalo et al. 2009), also binds the promoter of the IL6 gene (Shimizu et al. 1990, Libermann and Baltimore 1990) and cooperates with CEBPB in the activation of IL6 transcription (Matsusaka et al. 1993).
IL6 gene + p-T235,S321-CEBPB homodimer + NF-kB complex -> p-T235,S321-CEBPB:NF-kB:IL6 gene
Compartment: nucleoplasm
Where:
  NF-kB complex = complex of RELA, NFkB1 p50
  p-T235,S321-CEBPB:NF-kB:IL6 gene = complex of IL6 gene, p-T235,S321-CEBPB homodimer, NF-kB complex
References, PMID: 19805069, 2183031, 2405250, 18555778, 18411265, 20452968, 8617720, 20351173, 8234276
Leads to: step 10

Step 10: Regulation of IL6 transcription
Methylation of the IL6 promoter by EHMT1:EHMT2 (GLP:G9a) histone methyltransferases inhibits IL6 transcription, while Cdh1:APC/C-mediated degradation of EHTM1:EHTM2 downstream of the ATM-TP53-CDKN1A axis stimulates IL6 transcription (Takahashi et al. 2012). Oncogenic RAS signaling stimulates activation of the CEBPB transcription factor (C/EBP-beta) which binds IL6 promoter and stimulates IL6 transcription (Kuilman et al. 2008, Lee et al. 2010). NF kappa B transcription factor is also activated in senescent cells (Chien et al. 2011) through interleukin-1-alpha (IL1A) signaling (Jimi et al. 1996, Hartupee et al. 2008, Orjalo et al. 2009), and it cooperates with CEBPB in the activation of IL6 transcription (Shimizu et al. 1990, Libermann and Baltimore 1990, Matsusaka et al. 1993, Acosta et al. 2008). Autocrine IL6 signaling stimulates CEBPB expression (Kuilman et al. 2008), creating a positive feedback loop. STAT3, activated by IL6 signaling cascade is necessary for CEBPB transcription, but the direct binding of STAT3 to the CEBPB promoter has not been demonstrated (Niehof et al. 2001).
VENTX inhibits transcription of the Interleukin-6 (IL6) gene, thus promoting differentiation of primary monocytes into dendritic cells (Wu et al. 2014). The NFκB complex which competes with VENTX for binding to the IL6 gene promoter (Wu et al. 2014). It is not known whether histone H3K9 dimethylation at the VENTX promoter (Takahashi et al. 2012) is involved in VENTX-mediated transcriptional repression of IL6.
IL6 gene [nucleoplasm] -> IL6 [extracellular region]
Positive regulators: Cdh1:phospho-APC/C complex [nucleoplasm] | p-T235,S321-CEBPB:NF-kB:IL6 gene [nucleoplasm] (active unit: NF-kB complex, p-T235,S321-CEBPB homodimer)
Inhibitors (-): GLP:G9a [nucleoplasm] | VENTX:IL6 Gene [nucleoplasm] (active unit: VENTX)
Where:
  Cdh1:phospho-APC/C complex = complex of FZR1, phosphorylated anaphase promoting complex (APC/C)
  phosphorylated anaphase promoting complex (APC/C) = complex of UBE2D1, UBE2E1, CDC27, ANAPC7, UBE2S, ANAPC2, ANAPC11, ANAPC15, ANAPC5, CDC23, ANAPC10, ANAPC16, CDC16, Cdc26, ANAPC4, UBE2C, ANAPC1
  GLP:G9a = complex of EHMT2, EHMT1
  VENTX:IL6 Gene = complex of IL6 gene, VENTX
References, PMID: 21979375, 19805069, 2183031, 22178396, 2405250, 18555778, 20452968, 18555777, 8617720, 8234276, 24706756, 11114305, 18411265, 20351173
Follows, from another pathway: VENTX binds the IL6 gene promoter (in Transcriptional Regulation by VENTX)

Step 11: Activated CEBPB and NFKB complex bind IL8 promoter
RAS-mediated activation of CEBPB (C/EBP-beta) stimulates CEBPB binding to the IL8 promoter (Kuilman et al. 2008). NFKB transcription complex, activated by interleukin-1-alpha (IL1A) signaling (Jimi et al. 1996, Hartupee et al. 2008, Orjalo et al. 2009), also binds the promoter of the IL8 gene (Kunsch and Rosen 1993) and cooperates with CEBPB in the activation of IL8 transcription (Matsusaka et al. 1993, Stein and Baldwin 1993).
p-T235,S321-CEBPB homodimer + IL8 gene (CXCL8) + NF-kB complex -> p-T235,S321-CEBPB:NF-kB:IL8 Gene
Compartment: nucleoplasm
Where:
  p-T235,S321-CEBPB:NF-kB:IL8 Gene = complex of p-T235,S321-CEBPB homodimer, IL8 gene (CXCL8), NF-kB complex
References, PMID: 8413306, 19805069, 18555778, 8413215, 18411265, 8617720, 8234276
Leads to: step 12

Step 12: Stimulation of IL8 transcription in senescent cells
Methylation of the IL8 promoter by EHMT1:EHMT2 (GLP:G9a) histone methyltransferases inhibits IL8 transcription, while Cdh1:APC/C-mediated degradation of EHTM1:EHTM2 downstream of the ATM-TP53-CDKN1A axis stimulates IL8 transcription (Takahashi et al. 2012). CEBPB transcription factor, activated by oncogenic RAS signaling, binds IL8 promoter and stimulates IL8 transcription (Kuilman et al. 2008). The NF-kappa-B transcription factor is also activated in senescent cells (Chien et al. 2011) through interleukin-1-alpha (IL1A) signaling (Jimi et al. 1996, Hartupee et al. 2008, Orjalo et al. 2009), and it cooperates with CEBPB in the activation of IL8 transcription (Kunsch and Rosen 1993, Stein and Baldwin 1993, Matsusaka et al. 1993, Acosta et al. 2008).
IL8 gene (CXCL8) [nucleoplasm] -> IL8 (CXCL8) [extracellular region]
Positive regulators: p-T235,S321-CEBPB:NF-kB:IL8 Gene [nucleoplasm] (active unit: NF-kB complex, p-T235,S321-CEBPB homodimer) | Cdh1:phospho-APC/C complex [nucleoplasm]
Inhibitors (-): GLP:G9a [nucleoplasm] (active unit: Nucleosome with H3K9me2)
References, PMID: 21979375, 8413306, 19805069, 22178396, 18555778, 8413215, 18411265, 18555777, 8617720, 8234276

Step 13: Cdh1:APC/C complex binds EHMT1:EHMT2
Cdh1 (FZR1) is able to bind both G9a (EHMT2) and GLP (EHMT1) (Takahashi et al. 2012). EHMT1 and EHMT2 histone methyltransferases were shown to function as a heterodimer in vivo (Tachibana et al. 2005).
Cdh1:phospho-APC/C complex + GLP:G9a -> EHMT1:EHMT2:Cdh1:p-APC/C
Compartment: nucleoplasm
Where:
  EHMT1:EHMT2:Cdh1:p-APC/C = complex of Cdh1:phospho-APC/C complex, GLP:G9a
References, PMID: 22178396, 15774718
Leads to: step 14

Step 14: Cdh1:APC/C ubiquitinates EHMT1 and EHMT2
Cdh1:APC/C complex, stabilized by the DNA damage-induced ATM-TP53-CDKN1A axis, ubiquitinates EHMT1 (GLP) and EHMT2 (G9a) histone methyltransferases, targeting them for degradation (Takahashi et al. 2012).
2 Ubiquitin + EHMT1:EHMT2:Cdh1:p-APC/C -> Ub-EHMT1:Ub-EHMT2:Cdh1:p-APC/C
Compartment: nucleoplasm
Catalysed by: EHMT1:EHMT2:Cdh1:p-APC/C, ubiquitin-protein transferase activity (EC 6.3.2.19)
Where:
  Ubiquitin = any of RPS27A(1-76), UBA52(1-76), UBB(1-76), UBB(77-152), UBB(153-228), UBC(1-76), UBC(77-152), UBC(153-228), UBC(229-304), UBC(305-380), UBC(381-456), UBC(457-532), UBC(533-608), UBC(609-684)
  Ub-EHMT1:Ub-EHMT2:Cdh1:p-APC/C = complex of Cdh1:phospho-APC/C complex, Ub-GLP, Ub-G9a
  Ub-GLP = complex of EHMT1, Ubiquitin
  Ub-G9a = complex of EHMT2, Ubiquitin
References, PMID: 22178396

Step 15: AP-1 transcription factor binds IGFBP7 promoter
FOS:JUN (AP-1) transcription factor, formed in response to oncogenic RAF-MAPK signaling which also triggers oxidative stress, binds the promoter of IGFBP7 gene (Wajapeyee et al. 2008).
p-2S-cJUN:p-2S,2T-cFOS + IGFBP7 gene -> AP-1:IGFBP7 gene
Compartment: nucleoplasm
Where:
  p-2S-cJUN:p-2S,2T-cFOS = complex of phosphorylated c-FOS, p-S63,S73-JUN
  phosphorylated c-FOS: with O-phospho-L-serine at 362, O-phospho-L-serine at 374, O-phospho-L-threonine at 325, O-phospho-L-threonine at 331
  p-S63,S73-JUN: with O-phospho-L-serine at 63, O-phospho-L-serine at 73
  AP-1:IGFBP7 gene = complex of p-2S-cJUN:p-2S,2T-cFOS, IGFBP7 gene
References, PMID: 18267069
Follows, from another pathway: Formation of Activated Protein 1 (AP-1) complex. cFOS/c-JUN heterodimer. (in Activation of the AP-1 family of transcription factors)
Leads to: step 16

Step 16: AP-1 stimulates transcription of IGFBP7
FOS:JUN (AP-1) transcription factor stimulates the transcription of IGFBP7 gene. IGFBP7 is a component of the senescence-associated secretory phenotype (SASP) and is secreted by senescent melanocytes in which the senescence is induced by the expression of oncogenic BRAF V600E. The BRAF V600E-mediated induction of IGFBP7 expression is AP-1 dependent. The conditioned medium harvested from BRAF V600E senescent melanocytes is able to inhibit cellular proliferation and induce senescence of naive melanocytes only when IGFBP7 is present in the medium (Wajapeyee et al. 2008).
IGFBP7 gene [nucleoplasm] -> IGFBP7 [extracellular region]
Positive regulators: AP-1:IGFBP7 gene [nucleoplasm] (active unit: p-2S-cJUN:p-2S,2T-cFOS)
References, PMID: 18267069

Step 17: AP-1 transcription factor binds IL1A promoter
The promoter of the interleukin 1-alpha (IL1A) gene contains AP-1 binding sites which are occupied by the AP-1 (FOS:JUN) complex, resulting in the stimulation of IL1A transcription (Bailly et al. 1996 Alheim et al. 1996, Burleson et al. 1996, Huang et al. 1999, Niu et al. 2004, Moerman-Herzog and Barger 2012, Murakami et al. 2013).
p-2S-cJUN:p-2S,2T-cFOS + IL1A gene -> p-2S-JUN:p-2S,2T-FOS:IL1A gene
Compartment: nucleoplasm
Where:
  p-2S-JUN:p-2S,2T-FOS:IL1A gene = complex of p-2S-cJUN:p-2S,2T-cFOS, IL1A gene
References, PMID: 14679213, 22634325, 23846687, 10432220, 8884985, 8688489, 8939459
Follows, from another pathway: Formation of Activated Protein 1 (AP-1) complex. cFOS/c-JUN heterodimer. (in Activation of the AP-1 family of transcription factors)
Leads to: step 18

Step 18: AP-1 stimulates IL1A transcription
The AP-1 complex (FOS:JUN) binds IL1A promoter and stimulates IL1A transcription (Bailly et al. 1996 Alheim et al. 1996, Burleson et al. 1996, Huang et al. 1999, Niu et al. 2004, Moerman-Herzog and Barger 2012, Murakami et al. 2013).
IL1A gene [nucleoplasm] -> Myr82K-Myr83K-IL1A [extracellular region]
Positive regulators: p-2S-JUN:p-2S,2T-FOS:IL1A gene [nucleoplasm] (active unit: p-2S-cJUN:p-2S,2T-cFOS)
Where:
  Myr82K-Myr83K-IL1A: with N6-myristoyl-L-lysine at 82, N6-myristoyl-L-lysine at 83
References, PMID: 14679213, 22634325, 23846687, 10432220, 8884985, 8688489, 8939459

Step 19: CDKN1A (p21) prevents association of Cyclin A:Cdk2 with Cdh1
Cyclin A-Cdk2 (CCNA:CDK2) prevents unscheduled APC reactivation during S phase by binding and subsequently phosphorylating FZR1 (Cdh1). Phosphorylation-dependent dissociation of the Cdh1-activating subunit inhibits the APC/C (Sorensen et al. 2001). DNA damage activates ATM kinase, resulting in TP53-mediated induction of CDKN1A (p21) expression. CDKN1A binds CCNA:CDK2 complex and prevents its association with Cdh1 (Takahashi et al. 2012).
Cdh1:phospho-APC/C complex + CCNA:p-T160-CDK2 -> Cyclin A:phospho-Cdk(Thr 160):Cdh1:phosho-APC/C complex
Compartment: nucleoplasm
Inhibitors (-): Cyclin A:Cdk2:p21/p27 complex (active unit: p21,p27)
Where:
  CCNA:p-T160-CDK2 = complex of p-T160-CDK2, CCNA
  p-T160-CDK2: with O-phospho-L-threonine at 160
  CCNA = any of CCNA1, CCNA2
  Cyclin A:phospho-Cdk(Thr 160):Cdh1:phosho-APC/C complex = complex of Cdh1:phospho-APC/C complex, CCNA:p-T160-CDK2
  Cyclin A:Cdk2:p21/p27 complex = complex of p21,p27, CCNA:CDK2
  p21,p27 = any of CDKN1A, CDKN1B
  CCNA:CDK2 = complex of Cdk2, CCNA
References, PMID: 22178396, 11340163
Follows, from another pathway: Inactivation of Cyclin A:Cdk2 complexes by p27/p21 (in p53-Dependent G1 DNA Damage Response); CAK-mediated phosphorylation of Cyclin A:Cdk2 (in Cyclin A:Cdk2-associated events at S phase entry)
Leads to: step 20

Step 20: CDKN1A (p21) prevents phosphorylation of Cdh1 by Cyclin A:Cdk2
At the G1/S transition, the Cdh1 (FZR1) subunit of the APC/C:Cdh1 complex is phosphorylated by Cyclin A:Cdk2 (CCNA:CDK2) and dissociates from APC/C. This inactivates APC/C and permits the accumulation of cell cycle proteins required for DNA synthesis and entry into mitosis (Lukas et al. 1999). Activation of the ATM kinase by DNA damage in the form of double strand breaks results in TP53-mediated induction of CDKN1A (p21) expression. CDKN1A binds CCNA:CDK2 complex and prevents it from phosphorylating Cdh1 (Takahashi et al. 2012).
Cyclin A:phospho-Cdk(Thr 160):Cdh1:phosho-APC/C complex + ATP -> ADP + Cyclin A:phospho-Cdk2(Thr 160):phospho-Cdh1:phospho-APC/C complex
Compartment: nucleoplasm
Catalysed by: Cyclin A:phospho-Cdk(Thr 160):Cdh1:phosho-APC/C complex, cyclin-dependent protein serine/threonine kinase activity (active unit: p-T160-CDK2) (EC 2.7.11.22)
Inhibitors (-): Cyclin A:Cdk2:p21/p27 complex (active unit: p21,p27)
Where:
  Cyclin A:phospho-Cdk2(Thr 160):phospho-Cdh1:phospho-APC/C complex = complex of phospho-Cdh1:phospho-APC/C complex, CCNA:p-T160-CDK2
  phospho-Cdh1:phospho-APC/C complex = complex of phosphorylated anaphase promoting complex (APC/C), p-FZR1
  p-FZR1: with phosphorylated residue
References, PMID: 22178396, 10548110

Step 21: EHMT1:EHMT2 methylates IL6 promoter
EHMT1 (GLP) and EHMT2 (G9a) histone methyltransferases dimethylate histone H3 (HIST1H3A) on lysine residue 10, creating an H3K9Me2 mark on nucleosomes associated with the IL6 promoter (Takahashi et al. 2012).
4 SAM + IL6 gene:Nucleosome -> IL6 gene:Nucleosome-H3K9Me2 + 4 SAH
Compartment: nucleoplasm
Catalysed by: GLP:G9a, histone H3 methyltransferase activity
Where:
  SAM = S-adenosyl-L-methionine zwitterion
  IL6 gene:Nucleosome = complex of IL6 gene, Nucleosome (Deacetylated)
  Nucleosome (Deacetylated) = complex of 2 HIST1H4 (H4C1), 2 Histone H2B, 2 Histone H2A, 2 Histone H3
  Histone H2B = any of HIST1H2BK, HIST3H2BB, HIST1H2BA (H2BC1), HIST1H2BC (H2BC4), HIST1H2BD (H2BC5), HIST1H2BL, HIST1H2BN, HIST1H2BM, HIST1H2BB (H2BC3), HIST1H2BH (H2BC9), HIST1H2BO, HIST2H2BE, HIST1H2BJ, H2BFS (H2BC12L)
  Histone H2A = any of Histone H2A-Bbd (H2AB1), HIST1H2AB (H2AC4), HIST1H2AJ, HIST1H2AD (H2AC7), HIST1H2AC (H2AC6), HIST2H2AA3, HIST2H2AC, H2AFJ (H2AJ), H2AFV (H2AZ2), H2AFX (H2AX)
  Histone H3 = any of HIST1H3A (H3C1), HIST2H3A (H3C15), H3F3A (H3-3A)
  IL6 gene:Nucleosome-H3K9Me2 = complex of IL6 gene, Nucleosome with H3K9me2
  Nucleosome with H3K9me2 = complex of 2 HIST1H4 (H4C1), 2 Histone H2B, 2 Histone H2A, 2 Histone H3 dimethylated at lysine-9
  Histone H3 dimethylated at lysine-9 = any of Me2K10-HIST1H3A (H3C1), Me2K10-HIST2H3A (H3C15), Me2K-10-H3F3A (H3-3A)
  Me2K10-HIST1H3A (H3C1): with N6,N6-dimethyl-L-lysine at 10
  Me2K10-HIST2H3A (H3C15): with N6,N6-dimethyl-L-lysine at 10
  Me2K-10-H3F3A (H3-3A): with N6,N6-dimethyl-L-lysine at 10
  SAH = S-adenosyl-L-homocysteine zwitterion
References, PMID: 22178396

Step 22: EHMT1:EHMT2 methylates IL8 promoter
EHMT1 (GLP) and EHMT2 (G9a) histone methyltransferases dimethylate histone H3 (HIST1H3A) on lysine residue 10, creating an H3K9Me2 mark on nucleosomes associated with the IL8 promoter (Takahashi et al. 2012).
IL8 gene:Nucleosome + 4 SAM -> 4 SAH + IL8 gene:Nucleosome-H3K9Me2
Compartment: nucleoplasm
Catalysed by: GLP:G9a, histone H3 methyltransferase activity
Where:
  IL8 gene:Nucleosome = complex of Nucleosome (Deacetylated), IL8 gene (CXCL8)
  IL8 gene:Nucleosome-H3K9Me2 = complex of IL8 gene (CXCL8), Nucleosome with H3K9me2
References, PMID: 22178396

Participating genes (80): ANAPC1, ANAPC10, ANAPC11, ANAPC15, ANAPC16, ANAPC2, ANAPC4, ANAPC5, ANAPC7, CCNA1, CCNA2, CDC16, CDC23, CDC26, CDC27, CDK2, CDK4, CDK6, CDKN1A, CDKN1B, CDKN2A, CDKN2B, CDKN2C, CDKN2D, CEBPB, CXCL8, EHMT1, EHMT2, FOS, FZR1, H2AB1, H2AC14, H2AC18, H2AC20, H2AC4, H2AC6, H2AC7, H2AJ, H2AX, H2AZ2, H2BC1, H2BC11, H2BC12, H2BC12L, H2BC13, H2BC14, H2BC15, H2BC17, H2BC21, H2BC26, H2BC3, H2BC4, H2BC5, H2BC9, H3-3A, H3C1, H3C15, H4C1, IGFBP7, IL1A, IL6, JUN, MAPK1, MAPK3, MAPK7, NFKB1, RELA, RPS27A, RPS6KA1, RPS6KA2, RPS6KA3, STAT3, UBA52, UBB, UBC, UBE2C, UBE2D1, UBE2E1, UBE2S, VENTX